EC 1.3.1.42: 12-oxophytodienoate reductase

Class: Oxidoreductases (EC 1.-.-.-) > Acting on the CH-CH group of donors (EC 1.3.-.-) > With NAD(+) or NADP(+) as acceptor (EC 1.3.1.-)
Reaction catalysed:
- (1S,2S)-OPC-8 + NADP(+) = (9S,13S,15Z)-12-oxophyto-10,15-dienoate + NADPH + H(+)
Rhea reactions: (1S,2S)-OPC-8 + NADP(+) = (9S,13S,15Z)-12-oxophyto-10,15-dienoate + NADPH + H(+) (RHEA:21888)
Comments:
- The enzyme catalyses the reduction of (9S,13S, 15Z)-12-oxophyto-10,15-dienoate during the biosynthesis of jasmonate from alpha-linolenate in Zea mays.
Cofactors recorded on its proteins: FMN (7)
Pathways recorded on its proteins:
- Lipid metabolism; oxylipin biosynthesis (7)

Swiss-Prot proteins (7 in 3 organisms):
- Arabidopsis thaliana (Mouse-ear cress): OPR1 (Q8LAH7), OPR2 (Q8GYB8), OPR3 (Q9FUP0)
- Oryza sativa subsp. japonica (Rice): OPR1 (Q84QK0), OPR7 (Q6Z965)
- Solanum lycopersicum (Tomato) (Lycopersicon esculentum): OPR1 (Q9XG54), OPR3 (Q9FEW9)
